Kinetic measurements of one enzymatic reaction
Also curated for: Pseudomonas ambigua EC 1.16.1 With NAD(+) or NADP(+) as acceptor (PMID 1322884).

Reaction: 3 NADH + H+ + Chromium(6+) <-> 3 NAD+ + Chromium(3+) (SABIO-RK)
MetaNetX Reaction: MNXR131138